Probable cysteine--tRNA ligase, mitochondrial (gene CARS2, UniProt Q9HA77, HMDBP07369, locus 13q34); also called CysRS, Cysteine--tRNA ligase, Cysteinyl-tRNA synthetase

Organism: Homo sapiens
EC: 6.1.1.16
Location: Mitochondrion matrix
General function: Involved in nucleotide binding
Domains: tRNA-synt_1e (PF01406)

Reactions
Adenosine triphosphate + L-Cysteine + tRNA(Cys) = Adenosine monophosphate + Pyrophosphate + L-Cysteinyl-tRNA(Cys) (experimental data; R03650)

Pathways
Aminoacyl-tRNA biosynthesis (map00970); Cysteine Metabolism (SMP00013)

Associated metabolites
L-Cysteine (PMID 17139284, 17016423); Adenosine monophosphate; Pyrophosphate; Adenosine triphosphate; Phosphate

Gene Ontology
Biological process: cysteinyl-tRNA aminoacylation
Cellular component: cytosol; mitochondrial matrix
Component: cell part; intracellular part; cytoplasm
Function: binding; nucleotide binding; catalytic activity; nucleoside binding; purine nucleoside binding; adenyl nucleotide binding; adenyl ribonucleotide binding; atp binding; ligase activity; ligase activity, forming carbon-oxygen bonds; ligase activity, forming aminoacyl-trna and related compounds; aminoacyl-trna ligase activity; cysteine-trna ligase activity
Molecular function: metal ion binding; ATP binding; cysteine-tRNA ligase activity
Process: metabolic process; biosynthetic process; macromolecule metabolic process; cellular macromolecule metabolic process; rna metabolic process; ncrna metabolic process; trna metabolic process; trna aminoacylation; trna aminoacylation for protein translation; macromolecule biosynthetic process; cellular macromolecule biosynthetic process; translation; cysteinyl-trna aminoacylation

References
PMID 14702039, PMID 15489334, PMID 19608861, PMID 15057823, PMID 15779907